MNXR186359: SoxXA

Reaction: SoxY-Thiocysteine-Sulfate (MNXM1091445) + H(+) (MNXM1) + 2 Cytochromes-C-Reduced (MNXM537) = thiosulfate (MNXM1094289) + 2 an oxidized c-type cytochrome (MNXM230) + an [L-cysteine desulfurase] (MNXM6308)
Mass and charge balanced.
Compounds:
- SoxY-Thiocysteine-Sulfate (MNXM1091445; seedM:cpd36869), C3H5NO4S3*2, charge 0, SMILES [*][NH2+][C@@H](CSSS(=O)(=O)[O-])C([*])=O
- H(+) (MNXM1; mnx:PROTON), H, charge 1, SMILES [H+]
- Cytochromes-C-Reduced (MNXM537; seedM:cpd26785), C34H32FeN4O4S2*2, charge -2, SMILES [*]SC(C)C1=C(C)C2=CC3=C(C(C)S[*])C(C)=C4C=C5C(C)=C(CCC(=O)[O-])C6=[N+]5[Fe-2]5(N2C1=CC1=C(C)C(CCC(=O)[O-])=C([CH+]6)N15)N43
- thiosulfate (MNXM1094289; chebi:33542), HO3S2, charge -1, SMILES [H]SS(=O)(=O)[O-]
- an oxidized c-type cytochrome (MNXM230; metacycM:Cytochromes-C-Oxidized), C34H32FeN4O4S2*2, charge -1, SMILES [*]SC(C)C1=C(C)C2=CC3=C(C(C)S[*])C(C)=C4C=C5C(C)=C(CCC(=O)[O-])C6=[N+]5[Fe-]5(N7C(=CC1=[N+]25)C(C)=C(CCC(=O)[O-])C7=C6)N43
- an [L-cysteine desulfurase] (MNXM6308; metacycM:L-Cysteine-Desulfurases), C3H5NOS*2, charge 0, SMILES [*]N[C@@H](CS)C([*])=O

The same reaction in each source database:
- ModelSEED rxn45544 (SoxXA): H2S2O3 + 2 Cytochromes-C-Oxidized + L-Cysteine-Desulfurases = 2 H+ + 2 Cytochromes-C-Reduced + SoxY-Thiocysteine-Sulfate
